Regulon: T-box(Ile) regulon
Species: Mycobacterium abscessus ATCC 19977
Database: RegPrecise 3
Biological process: Amino acid metabolism
Effector: Ile-tRNA
Regulator family: RF00230
Regulog: T-box(Ile) - Mycobacteriaceae
Regulator type: RNA regulatory element
Size: 1 genes in 1 operons
Method: comparative genomics reconstruction; positions are relative to the first gene's start codon

Regulated operons:
Operon ileS
  Element: CATATCAACGCACCC... at -224 (score 31.9)
  ileS (MAB_2705c): Isoleucyl-tRNA synthetase (EC 6.1.1.5)
